cyclo(L-leucyl-L-leucyl) synthase
Rhea reaction RHEA:46452

Enzyme classification: EC 2.3.2.22, cyclo(L-leucyl-L-leucyl) synthase
Equation: 2 L-leucyl-tRNA(Leu) = cyclo(L-leucyl-L-leucyl) + 2 tRNA(Leu) + 2 H(+)
Left side:
- 2 x L-leucyl-tRNA(Leu): GENERIC:9622; reactive part 3'-(L-leucyl)adenylyl group (CHEBI:78494)
Right side:
- cyclo(L-leucyl-L-leucyl): CHEBI:67269; formula C12H22N2O2, charge 0; SMILES CC(C)C[C@@H]1NC(=O)[C@H](CC(C)C)NC1=O
- 2 x tRNA(Leu): GENERIC:9613; reactive part AMP 3'-end residue (CHEBI:78442)
- 2 x H(+) [hydron]: CHEBI:15378; formula H, charge 1; SMILES [H+]
Reaction SMILES (left to right): *P(=O)([O-])OC[C@H]1O[C@@H](N2C=NC3=C(N)N=CN=C32)[C@H](O)[C@@H]1OC(=O)[C@@H]([NH3+])CC(C)C.*P(=O)([O-])OC[C@H]1O[C@@H](N2C=NC3=C(N)N=CN=C32)[C@H](O)[C@@H]1OC(=O)[C@@H]([NH3+])CC(C)C>>CC(C)C[C@@H]1NC(=O)[C@H](CC(C)C)NC1=O.*P(=O)([O-])OC[C@H]1O[C@@H](N2C=NC3=C(N)N=CN=C32)[C@H](O)[C@@H]1O.*P(=O)([O-])OC[C@H]1O[C@@H](N2C=NC3=C(N)N=CN=C32)[C@H](O)[C@@H]1O.[H+].[H+]
Status: approved, chemically balanced.
Cross-references: MetaCyc RXN8J2-80; KEGG R10336

Enzymes curated in Swiss-Prot (5 proteins, 5 organisms):
- Bacillus licheniformis (strain ATCC 14580 / DSM 13 / JCM 2505 / CCUG 7422 / NBRC 12200 / NCIMB 9375 / NCTC 10341 / NRRL NRS-1264 / Gibson 46): yvmC, Cyclo(L-leucyl-L-leucyl) synthase (Q65EX3; experimental; PMID:19430487, PMID:21325056)
- Bacillus subtilis (strain 168): yvmC, Cyclo(L-leucyl-L-leucyl) synthase (O34351; experimental; PMID:19430487)
- Corynebacterium jeikeium (strain K411): jk0923, Cyclo(L-leucyl-L-leucyl) synthase (Q4JVS0; experimental; PMID:19430487)
- Photorhabdus laumondii subsp. laumondii (strain DSM 15139 / CIP 105565 / TT01) (Photorhabdus luminescens subsp. laumondii): plu0297, Cyclo(L-leucyl-L-leucyl) synthase (Q7N9M5; experimental; PMID:19430487)
- Staphylococcus haemolyticus (strain JCSC1435): pSHaeC06, Cyclo(L-leucyl-L-leucyl) synthase (Q4L2X9; experimental; PMID:19430487)

Literature: PMID:19430487, PMID:21325056
